Transition to degeneration triggered by oxidative stress in degenerative disorders
A transition to degeneration triggered by oxidative stress in degenerative disorders. Michael Stern, et al. Mol Psychiatry. ;26(3):736-746. PMC7914161, F1

Mechanisms regulating the changes in signaling pathway activities during progression of degeneration. Upper panel: Changes in activity of the indicated signaling molecules or processes as a function of time during the progression of degeneration. Green shading represents a reduced cytoplasm, red shading represents an oxidized cytoplasm. The time at which the appearance of the oxidative stress response, which activates AMPK and JNK, is indicated. Lower panel: Causal relationships among observed changes in signaling pathway activities. Bars indicate repression, arrows indicate activation.
